DTTP biosynthesis in Brucella suis biovar 1 (strain 1330)

Class: Pyrimidine metabolism

Member: Thymidylate synthase, gene thyA (BR1399), UniProt P67043, EC 2.1.1.45
  dUMP + (6R)-5,10-methylene-5,6,7,8-tetrahydrofolate = 7,8-dihydrofolate + dTMP [RHEA:12104]
  Location: Cytoplasm
  Function: Catalyzes the reductive methylation of 2'-deoxyuridine-5'-monophosphate (dUMP) to 2'-deoxythymidine-5'-monophosphate (dTMP) while utilizing 5,10-methylenetetrahydrofolate (mTHF) as the methyl donor and reductant in the reaction, yielding dihydrofolate (DHF) as a by-product. This enzymatic reaction provides an intracellular de novo source of dTMP, an essential precursor for DNA biosynthesis.
  Evidence for the pathway: by sequence model
